Type: protein
Organism: Homo sapiens

Curated causal relations that act on it:
- P4HA1 (Prolyl 4-hydroxylase subunit alpha-1) increases the expression of [this protein] by transcriptional regulation.
  Evidence (PMID 36702290; Homo sapiens, nasopharyngeal carcinoma cell): In this study, we found that the prolyl 4-hydroxylase (P4H) subunit P4HA1 protects NPC cells from erastin-induced ferroptosis by activating HMGCS1, a key enzyme in the mevalonate pathway. Our results show that HMGCS1 and [this protein] are regulated by P4HA subunits at the transcriptional level (Fig. S4).
- SREBF2 (Sterol regulatory element-binding protein 2) increases the expression of [this protein] by transcriptional regulation.
  Evidence (PMID 31848472; Homo sapiens, liver): The processed SREBP2, designated nuclear SREBP2 (nSREBP2), then enters the nucleus as a homodimer, binds to the sterol regulatory element (SRE) sequence in the promoters of target genes, including [this protein] and SQLE (encoding squalene monooxygenase), and upregulates their transcription
- Clinofibrate (chemical) down-regulates [this protein] by chemical inhibition.
  Evidence (Other; Homo sapiens; Selleck)
- lovastatin (chemical) down-regulates the activity of [this protein] by chemical inhibition.
  Evidence (PMID 6933445; in vitro): Mevinolin: a highly potent competitive inhibitor of hydroxymethylglutaryl-coenzyme A reductase and a cholesterol-lowering agent.
  Evidence (PMID 1597859; in vitro): A series of N-heteroaryl-substituted mevalonolactones were prepared and evaluated for their ability to inhibit the enzyme HMG-CoA reductase both in vitro and in vivo, and to lower plasma cholesterol in a hypercholesterolemic dog model. The goal of the strategy employed was to design an inhibitor which possessed the pharmacological properties of lovastatin (1), and the physicochemical properties (increased hydrophilicity) of pravastatin (2).
- pravastatin (chemical) down-regulates the activity of [this protein] by chemical inhibition.
  Evidence (PMID 1597859; in vitro): A series of N-heteroaryl-substituted mevalonolactones were prepared and evaluated for their ability to inhibit the enzyme HMG-CoA reductase both in vitro and in vivo, and to lower plasma cholesterol in a hypercholesterolemic dog model. The goal of the strategy employed was to design an inhibitor which possessed the pharmacological properties of lovastatin (1), and the physicochemical properties (increased hydrophilicity) of pravastatin (2).
- simvastatin (chemical) down-regulates the activity of [this protein] by chemical inhibition.
  Evidence (PMID 1433193; in vitro): Substitution of hydroxy and hydroxyalkyl functionality at C-7 of the hexahydronaphthalene nucleus of simvastatin has provided novel analogs. The synthetic strategy employed epoxidation or Lewis acid-catalyzed aldol reaction of the 8-keto silyl enol ether as a key reactive intermediate. These analogs were evaluated as potential hypocholesterolemic agents via initial determination of their ability to inhibit HMG-CoA reductase in vitro.
- PRKACA (cAMP-dependent protein kinase catalytic subunit alpha) down-regulates the activity of [this protein] by phosphorylation at Ser872 (SHMIHNRsKINLQDL).
  Evidence (PMID 2369897; Rattus norvegicus): The intact, 100 kd microsomal enzyme and the 53 kd catalytic fragment of rat HMG-CoA reductase are both phosphorylated and inactivated by the AMP-activated protein kinase. this site is highly phosphorylated in intact liver under these conditions (Ser872 in the human enzyme).
- SYVN1 (E3 ubiquitin-protein ligase synoviolin) destabilizes [this protein] by polyubiquitination.
  Evidence (PMID 14593114; Mus musculus, NIH-3T3 cell): In the presence of the ubiquitin-conjugating enzyme UBC7, the RING-H2 finger has in vitro ubiquitination activity for Lys(48)-specific polyubiquitin linkage, suggesting that human HRD1 is an E3 ubiquitin ligase involved in protein degradation.Human HRD1 appears to be involved in the basal degradation of [this protein] but not in the degradation that is regulated by sterols.
- AMFR (E3 ubiquitin-protein ligase AMFR) destabilizes [this protein] by ubiquitination.
  Evidence (PMID 25003069; Homo sapiens): Gp78 mediates the sterol regulated ubiquitination of [this protein].

Regulated entity: HMGCR
Identifier: P04035
Protein name: 3-hydroxy-3-methylglutaryl-coenzyme A reductase